EC 1.1.1.203: uronate dehydrogenase (BRENDA) (part 2 of 3)

Pick, A.; Schmid, J.; Sieber, V. Characterization of uronate dehydrogenases catalysing the initial step in an oxidative pathway (2015), Microb. Biotechnol., 8, 633-643.
Organisms: Agrobacterium tumefaciens, Agrobacterium tumefaciens C58 / ATCC 33970, Fulvimarina pelagi, Oceanicola granulosus, Oceanicola granulosus DSM 15982, Streptomyces viridochromogenes, Streptomyces viridochromogenes DSM 40736, Pseudomonas syringae pv. tomato, Pseudomonas syringae pv. tomato DC3000
kcat/KM: 430 mM-1 s-1 for beta-D-galacturonate (recombinant His-tagged enzyme, pH and temperature not specified in the publication, Tris buffer) [Fulvimarina pelagi]; 465 mM-1 s-1 for beta-D-glucuronate (recombinant His-tagged enzyme, pH and temperature not specified in the publication, Tris buffer) [Pseudomonas syringae pv. tomato]; 628 mM-1 s-1 for beta-D-galacturonate (recombinant His-tagged enzyme, pH and temperature not specified in the publication, Tris buffer) [Pseudomonas syringae pv. tomato]; 638 mM-1 s-1 for NAD+ (recombinant His-tagged enzyme, pH and temperature not specified in the publication, potassium phosphate buffer) [Streptomyces viridochromogenes]; 646 mM-1 s-1 for beta-D-galacturonate (recombinant His-tagged enzyme, pH and temperature not specified in the publication, Tris buffer) [Agrobacterium tumefaciens]; 785 mM-1 s-1 for NAD+ (recombinant His-tagged enzyme, pH and temperature not specified in the publication, potassium phosphate buffer) [Fulvimarina pelagi]; 794 mM-1 s-1 for beta-D-galacturonate (recombinant His-tagged enzyme, pH and temperature not specified in the publication, potassium phosphate buffer) [Pseudomonas syringae pv. tomato]; 829 mM-1 s-1 for beta-D-glucuronate (recombinant His-tagged enzyme, pH and temperature not specified in the publication, Tris buffer) [Agrobacterium tumefaciens]; 1083 mM-1 s-1 for NAD+ (recombinant His-tagged enzyme, pH and temperature not specified in the publication, potassium phosphate buffer) [Agrobacterium tumefaciens]; 1262 mM-1 s-1 for NAD+ (recombinant His-tagged enzyme, pH and temperature not specified in the publication, potassium phosphate buffer) [Pseudomonas syringae pv. tomato]
Function: evolution (the enzyme belongs to the short-chain dehydrogenase/reductase (SDR) superfamily) [Streptomyces viridochromogenes, Pseudomonas syringae pv. tomato, Agrobacterium tumefaciens, Fulvimarina pelagi, Oceanicola granulosus]; metabolism (uronate dehydrogenases catalyse the initial step in an oxidative pathway) [Streptomyces viridochromogenes, Pseudomonas syringae pv. tomato, Agrobacterium tumefaciens, Oceanicola granulosus]; metabolism (uronate dehydrogenases catalyses the initial step in an oxidative pathway) [Fulvimarina pelagi]
pH optimum: 7 [Oceanicola granulosus]; 8 [Pseudomonas syringae pv. tomato]; 8-9 [Agrobacterium tumefaciens]; 9 [Fulvimarina pelagi]; 9.5-10 [Streptomyces viridochromogenes]
pH range: 5-10 (activity range, profile overview) [Agrobacterium tumefaciens, Fulvimarina pelagi]; 5-10 (activity is constantly increasing in this range, profile overview) [Streptomyces viridochromogenes]; 5.5-9.5 (activity range, profile overview) [Pseudomonas syringae pv. tomato, Oceanicola granulosus]
Temperature optimum: 30 °C [Oceanicola granulosus]; 35 °C [Pseudomonas syringae pv. tomato]; 45 °C [Streptomyces viridochromogenes]; 60 °C [Agrobacterium tumefaciens, Fulvimarina pelagi]
Temperature range: 15-60 °C (activity range, profile overview) [Oceanicola granulosus]; 15-60 °C (activity is constantly increasing within this range, profile overview) [Agrobacterium tumefaciens, Fulvimarina pelagi]; 15-50 °C (activity range, inactivation at 55°C, profile overview) [Pseudomonas syringae pv. tomato]; 15-55 °C (activity range, profile overview) [Streptomyces viridochromogenes]
Thermal stability: 37 °C (purified recombinant His-tagged enzyme, 10% activity remaning after 100 min, inactivation within 150 min) [Agrobacterium tumefaciens]; 37 °C (purified recombinant His-tagged enzyme, 50% activity remaining after 120 min, 25% activity remaining after 300 min) [Fulvimarina pelagi]; 37 °C (purified recombinant His-tagged enzyme, 50% remaining activity after 1000-1500 min, 30% remaning after 2500 min) [Oceanicola granulosus]; 37 °C (purified recombinant His-tagged enzyme, inactivation within 50 min) [Streptomyces viridochromogenes, Pseudomonas syringae pv. tomato]
Cloning: gene udh, phylogenetic tree, recombinant soluble expression of N-terminally His-tagged enzyme in Escherichia coli strain BL21(DE3) [Streptomyces viridochromogenes, Pseudomonas syringae pv. tomato, Agrobacterium tumefaciens, Fulvimarina pelagi, Oceanicola granulosus]
Names used: Atu3143 [Agrobacterium tumefaciens]; PSPTO_1053 [Pseudomonas syringae pv. tomato]; Udh [Streptomyces viridochromogenes, Pseudomonas syringae pv. tomato, Agrobacterium tumefaciens, Fulvimarina pelagi, Oceanicola granulosus]

Xu, Y.; Zhu, X.; Chen, Y.; Gong, Y.; Liu, L. Expression profiling of genes involved in ascorbate biosynthesis and recycling during fleshy root development in radish (2013), Plant Physiol. Biochem., 70, 269-277 .
Organisms: Raphanus sativus
Natural substrates and products: D-galacturonate + NADPH + H+ <=> L-galactonate + NADP+
Substrates and products: D-galacturonate + NADP+ <=> L-galactono-1,4-lactone + NADPH + H+
Cofactors: NADP+; NADPH
Function: metabolism (the enzyme is proposed to be part of the salvage pathway in ascorbate production as galacturonate acid reductase, GalUR, EC 1.1.1.203, converting D-galacturonate to L-galactono-1,4-lactone, ascorbate biosynthesis and recycling pathways in plants, overview); physiological function (ascorbate accumulation is affected mainly by biosynthesis rather than recycling in radish root, and the L-galactose pathway may be the major biosynthetic route of ascorbate, and moreover, the salvage pathway may also contribute to ascorbate accumulation. Ascorbate level regulation involves the D-galacturonate reductase and GDP-D-mannose diphosphorylase)
Source tissue: root (skin and flesh. In the skin, the expression of L-galacturonate acid dehydrogenase is correlated with ascorbate levels)
Names used: galacturonate acid reductase; GalUR

Fox, K.; Prather, K. Production of d-Glyceric acid from d-Galacturonate in Escherichia coli (2020), J. Ind. Microbiol. Biotechnol., 47, 1075-1081 .
Organisms: Pseudomonas syringae
Natural substrates and products: D-galacturonate + NAD+ -> D-galactaro-1,5-lactone + NADH + H+
Cofactors: NAD+
Cloning: expressed in Escherichia coli DH5alpha cells
Names used: Udh

Roth, T.; Beer, B.; Pick, A.; Sieber, V. Thermostabilization of the uronate dehydrogenase from Agrobacterium tumefaciens by semi-rational design (2017), AMB Express, 7, 103 .
Organisms: Agrobacterium tumefaciens
Natural substrates and products: beta-D-galacturonate + NAD+ -> D-galactaro-1,5-lactone + NADH + H+; beta-D-glucuronate + NAD+ -> D-glucaro-1,5-lactone + NADH + H+
Cofactors: NAD+
Metals and ions: Mg2+ (5 mM used in assay conditions)
KM: 0.7 mM for beta-D-glucuronate (wild type enzyme, at pH 8.0 and 25°C); 0.9 mM for beta-D-glucuronate (mutant enzyme A41P/H101N/H236K, at pH 8.0 and 25°C); 0.9 mM for beta-D-glucuronate (mutant enzyme A41P/H101Y/H236K, at pH 8.0 and 25°C); 0.9 mM for beta-D-glucuronate (mutant enzyme H101N/H236K, at pH 8.0 and 25°C); 1 mM for beta-D-glucuronate (mutant enzyme A41P/H101N/H236R, at pH 8.0 and 25°C); 1 mM for beta-D-glucuronate (mutant enzyme A41P/H101Y/H236R, at pH 8.0 and 25°C); 1 mM for beta-D-glucuronate (mutant enzyme H101Y/H236K, at pH 8.0 and 25°C); 1.2 mM for beta-D-glucuronate (mutant enzyme A41P/H236K, at pH 8.0 and 25°C); 1.3 mM for beta-D-glucuronate (mutant enzyme H236K, at pH 8.0 and 25°C)
kcat/KM: 97.5 mM-1 s-1 for beta-D-glucuronate (mutant enzyme H236K, at pH 8.0 and 25°C); 116.7 mM-1 s-1 for beta-D-glucuronate (mutant enzyme H101Y/H236K, at pH 8.0 and 25°C); 139.7 mM-1 s-1 for beta-D-glucuronate (mutant enzyme H101N/H236K, at pH 8.0 and 25°C); 149.7 mM-1 s-1 for beta-D-glucuronate (mutant enzyme A41P/H101N/H236K, at pH 8.0 and 25°C); 160.5 mM-1 s-1 for beta-D-glucuronate (mutant enzyme A41P/H101Y/H236R, at pH 8.0 and 25°C); 167.3 mM-1 s-1 for beta-D-glucuronate (mutant enzyme A41P/H101Y/H236K, at pH 8.0 and 25°C); 170 mM-1 s-1 for beta-D-glucuronate (mutant enzyme A41P/H101N/H236R, at pH 8.0 and 25°C); 179.5 mM-1 s-1 for beta-D-glucuronate (mutant enzyme A41P/H236K, at pH 8.0 and 25°C); 286.4 mM-1 s-1 for beta-D-glucuronate (wild type enzyme, at pH 8.0 and 25°C)
Specific activity: 218 µmol/min/mg (mutant enzyme H101Y/H236K, at pH 8.0 and 25°C); 228 µmol/min/mg (mutant enzyme H101N/H236K, at pH 8.0 and 25°C); 234 µmol/min/mg (mutant enzyme H236K, at pH 8.0 and 25°C); 248 µmol/min/mg (mutant enzyme A41P/H101N/H236K, at pH 8.0 and 25°C); 280 µmol/min/mg (mutant enzyme A41P/H101Y/H236K, at pH 8.0 and 25°C); 302 µmol/min/mg (mutant enzyme A41P/H101Y/H236R, at pH 8.0 and 25°C); 330 µmol/min/mg (mutant enzyme A41P/H101N/H236R, at pH 8.0 and 25°C); 391 µmol/min/mg (wild type enzyme, at pH 8.0 and 25°C); 407 µmol/min/mg (mutant enzyme A41P/H236K, at pH 8.0 and 25°C)
Variants: A41P/H101N/H236K (the mutant shows 52.3% catalytic efficiency as compared to the wild type enzyme); A41P/H101N/H236R (the mutant shows 59.3% catalytic efficiency as compared to the wild type enzyme); A41P/H101Y/H236K (the mutant shows 58.4% catalytic efficiency, higher kinetic and thermodynamic stability with a T50 value of 62.2°C after 15 min (3.2°C improvement) as compared to the wild type enzyme); A41P/H101Y/H236R (the mutant shows 56% catalytic efficiency as compared to the wild type enzyme); A41P/H236K (the mutant shows 62.7% catalytic efficiency as compared to the wild type enzyme); H101N/H236K (the mutant shows 48.8% catalytic efficiency as compared to the wild type enzyme); H101Y/H236K (the mutant shows 40.8% catalytic efficiency as compared to the wild type enzyme); H236K (the mutant shows 34% catalytic efficiency as compared to the wild type enzyme)
Subunits: x * 31210, calculated from amino acid sequence
Thermal stability: 59 °C (the enzyme activity is reduced to 50% after 15 min at 59°C)
Cloning: expressed in Escherichia coli BL21(DE3) cells
Purification: HisTrap column chromatography
Names used: Udh

Su, H.; Peng, F.; Xu, P.; Wu, X.; Zong, M.; Yang, J.; Lou, W. Enhancing the thermostability and activity of uronate dehydrogenase from Agrobacterium tumefaciens LBA4404 by semi-rational engineering (2019), Bioresour. Bioprocess., 6, 36 .
Organisms: Agrobacterium tumefaciens, Agrobacterium tumefaciens LBA4404
Natural substrates and products: D-galacturonic acid + NAD+ + H2O -> D-galactaric acid + NADH + H+ [Agrobacterium tumefaciens, Agrobacterium tumefaciens LBA4404]; D-glucuronic acid + NAD+ + H2O -> D-glucaric acid + NADH + H+ [Agrobacterium tumefaciens, Agrobacterium tumefaciens LBA4404]
Cofactors: NAD+ [Agrobacterium tumefaciens]
KM: 0.15 mM for D-glucuronic acid (mutant enzyme A39P/H99Y/H234K, at pH 8.0 and 30°C) [Agrobacterium tumefaciens]; 0.17 mM for D-glucuronic acid (mutant enzyme H99Y/H234K, at pH 8.0 and 30°C) [Agrobacterium tumefaciens]; 0.18 mM for D-glucuronic acid (mutant enzyme A39P/H234K, at pH 8.0 and 30°C) [Agrobacterium tumefaciens]; 0.2 mM for D-glucuronic acid (wild type enzyme, at pH 8.0 and 30°C) [Agrobacterium tumefaciens]; 0.2 mM for D-glucuronic acid (mutant enzyme A39P/H99Y, at pH 8.0 and 30°C) [Agrobacterium tumefaciens]; 0.23 mM for D-glucuronic acid (mutant enzyme H99Y, at pH 8.0 and 30°C) [Agrobacterium tumefaciens]; 0.24 mM for D-glucuronic acid (mutant enzyme H234K, at pH 8.0 and 30°C) [Agrobacterium tumefaciens]; 0.26 mM for D-glucuronic acid (mutant enzyme A39P, at pH 8.0 and 30°C) [Agrobacterium tumefaciens]
kcat: 161 s-1 for D-glucuronic acid (wild type enzyme, at pH 8.0 and 30°C) [Agrobacterium tumefaciens]; 179 s-1 for D-glucuronic acid (mutant enzyme H99Y, at pH 8.0 and 30°C) [Agrobacterium tumefaciens]; 192 s-1 for D-glucuronic acid (mutant enzyme A39P, at pH 8.0 and 30°C) [Agrobacterium tumefaciens]; 195 s-1 for D-glucuronic acid (mutant enzyme H234K, at pH 8.0 and 30°C) [Agrobacterium tumefaciens]; 239 s-1 for D-glucuronic acid (mutant enzyme A39P/H99Y, at pH 8.0 and 30°C) [Agrobacterium tumefaciens]; 295 s-1 for D-glucuronic acid (mutant enzyme A39P/H234K, at pH 8.0 and 30°C) [Agrobacterium tumefaciens]; 318 s-1 for D-glucuronic acid (mutant enzyme H99Y/H234K, at pH 8.0 and 30°C) [Agrobacterium tumefaciens]; 380 s-1 for D-glucuronic acid (mutant enzyme A39P/H99Y/H234K, at pH 8.0 and 30°C) [Agrobacterium tumefaciens]
kcat/KM: 720 mM-1 s-1 for D-glucuronic acid (mutant enzyme A39P/H99Y, at pH 8.0 and 30°C) [Agrobacterium tumefaciens]; 730 mM-1 s-1 for D-glucuronic acid (mutant enzyme A39P, at pH 8.0 and 30°C) [Agrobacterium tumefaciens]; 770 mM-1 s-1 for D-glucuronic acid (mutant enzyme H99Y, at pH 8.0 and 30°C) [Agrobacterium tumefaciens]; 800 mM-1 s-1 for D-glucuronic acid (wild type enzyme, at pH 8.0 and 30°C) [Agrobacterium tumefaciens]; 810 mM-1 s-1 for D-glucuronic acid (mutant enzyme H234K, at pH 8.0 and 30°C) [Agrobacterium tumefaciens]; 840 mM-1 s-1 for D-glucuronic acid (mutant enzyme A39P/H234K, at pH 8.0 and 30°C) [Agrobacterium tumefaciens]; 860 mM-1 s-1 for D-glucuronic acid (mutant enzyme H99Y/H234K, at pH 8.0 and 30°C) [Agrobacterium tumefaciens]; 910 mM-1 s-1 for D-glucuronic acid (mutant enzyme A39P/H99Y/H234K, at pH 8.0 and 30°C) [Agrobacterium tumefaciens]
Specific activity: 85 µmol/min/mg (wild type enzyme, at pH 8.0 and 30°C) [Agrobacterium tumefaciens]; 88 µmol/min/mg (mutant enzyme A39P, at pH 8.0 and 30°C) [Agrobacterium tumefaciens]; 93 µmol/min/mg (mutant enzyme H99Y, at pH 8.0 and 30°C) [Agrobacterium tumefaciens]; 110 µmol/min/mg (mutant enzyme H234K, at pH 8.0 and 30°C) [Agrobacterium tumefaciens]; 124 µmol/min/mg (mutant enzyme A39P/H99Y, at pH 8.0 and 30°C) [Agrobacterium tumefaciens]; 140 µmol/min/mg (mutant enzyme A39P/H234K, at pH 8.0 and 30°C) [Agrobacterium tumefaciens]; 149 µmol/min/mg (mutant enzyme H99Y/H234K, at pH 8.0 and 30°C) [Agrobacterium tumefaciens]; 210 µmol/min/mg (mutant enzyme A39P/H99Y/H234K, at pH 8.0 and 30°C) [Agrobacterium tumefaciens]
Variants: A39P (the mutant shows 103.5% activity compared to the wild type enzyme) [Agrobacterium tumefaciens]; A39P/H234K (the mutant shows 165.7% activity compared to the wild type enzyme) [Agrobacterium tumefaciens]; A39P/H99Y (the mutant shows 146.8% activity compared to the wild type enzyme) [Agrobacterium tumefaciens]; A39P/H99Y/H234K (the triple mutant shows 247.6% activity compared to the wild type enzyme, a 400fold improvement in half-life at 59°C, and a 5°C improvement in T50 (10 min) value) [Agrobacterium tumefaciens]; H234K (the mutant shows 129.4% activity compared to the wild type enzyme) [Agrobacterium tumefaciens]; H99Y (the mutant shows 109.6% activity compared to the wild type enzyme) [Agrobacterium tumefaciens]; H99Y/H234K (the mutant shows 175.4% activity compared to the wild type enzyme) [Agrobacterium tumefaciens]
Subunits: x * 32000, SDS-PAGE [Agrobacterium tumefaciens]
pH optimum: 8 [Agrobacterium tumefaciens]
Temperature optimum: 30 °C [Agrobacterium tumefaciens]
Thermal stability: 59 °C (the enzyme has a half-life of 0.3 min at 59°C (pH 8.0)) [Agrobacterium tumefaciens]
Cloning: expressed in Escherichia coli BL21(DE3) cells [Agrobacterium tumefaciens]
Names used: Udh [Agrobacterium tumefaciens]

Murugan, A.; Prathiviraj, R.; Mothay, D.; Chellapandi, P. Substrate-imprinted docking of Agrobacterium tumefaciens uronate dehydrogenase for increased substrate selectivity (2019), Int. J. Biol. Macromol., 140, 1214-1225 .
Organisms: Agrobacterium tumefaciens, Agrobacterium tumefaciens ATCC 33970
Protein: udh (Q7CRQ0) [Agrobacterium tumefaciens, Agrobacterium tumefaciens ATCC 33970]
Natural substrates and products: beta-D-galacturonate + NAD+ -> D-galactaro-1,5-lactone + NADH + H+ [Agrobacterium tumefaciens, Agrobacterium tumefaciens ATCC 33970]; beta-D-glucuronate + NAD+ -> D-glucaro-1,5-lactone + NADH + H+ [Agrobacterium tumefaciens, Agrobacterium tumefaciens ATCC 33970]
Cofactors: NAD+ [Agrobacterium tumefaciens]
Variants: D34S (the mutant shows a high selectivity of D-galacturonic acid and its substrate intermediates for D-galactaric acid production) [Agrobacterium tumefaciens]; N112E (the mutant shows a high selectivity of D-galacturonic acid and its substrate intermediates for D-galactaric acid production) [Agrobacterium tumefaciens]; Q14F (the mutant shows a high binding affinity to D-glucuronic acid and its substrate intermediates such as D-glucaro-1,4-lactone and D-glucaro-1,5-lactone. The mutant exhibits a low binding affinity to the substrate and cofactor required for D-galactaric acid production) [Agrobacterium tumefaciens]; S165E (the mutant shows a high selectivity of D-galacturonic acid and its substrate intermediates for D-galactaric acid production) [Agrobacterium tumefaciens]; S36L (the mutant shows a high binding affinity to D-glucuronic acid and its substrate intermediates such as D-glucaro-1,4-lactone and D-glucaro-1,5-lactone. The mutant exhibits a low binding affinity to the substrate and cofactor required for D-galactaric acid production) [Agrobacterium tumefaciens]; S75T (the mutant shows a high binding affinity to D-glucuronic acid and its substrate intermediates such as D-glucaro-1,4-lactone and D-glucaro-1,5-lactone. The mutant exhibits a low binding affinity to the substrate and cofactor required for D-galactaric acid production) [Agrobacterium tumefaciens]
Names used: Udh [Agrobacterium tumefaciens]

Wagschal, K.; Jordan, D.B.; Hart-Cooper, W.M.; Chan, V.J. Penicillium camemberti galacturonate reductase C-1 oxidation/reduction of uronic acids and substrate inhibition mitigation by aldonic acids (2020), Int. J. Biol. Macromol., 153, 1090-1098 .
Organisms: Penicillium camemberti
Natural substrates and products: D-galacturonic acid + NADPH -> L-galactonate + NADP+; D-glucuronic acid + NADPH -> L-gulonic acid + NADP+
Substrates and products: D-glucuronic acid + NADH -> L-gulonic acid + NAD+; D-glucurono-3,6-lactone + NADPH + H+ -> L-gulono-1,4-lactone + NADP+; L-galactonate + NADP+ -> D-galacturonic acid + NADPH; L-galactono-1,4-lactone + NADPH -> ?; L-gulonic acid + NAD+ -> D-glucuronic acid + NADH; L-gulono-1,4-lactone + NADPH -> ?
Cofactors: NADH; NADPH (preferred cofactor)
Inhibitors (-): galacturonate; glucuronate (glucuronate shows minor substrate inhibition); L-gulonate (competitive inhibitor); L-gulono-1,4-lactone (competitive inhibitor)
Ki: 4.8 mM for L-gulonate (at pH 7.5 and 25°C); 7.2 mM for L-gulono-1,4-lactone (at pH 7.5 and 25°C)
KM: 0.006 mM for NADPH (with D-glucuronic acid as cosubstrate, at pH 7.5 and 25°C); 0.4 mM for NADH (at pH 7.5 and 25°C); 0.95 mM for D-galacturonic acid (with NADPH as cosubstrate, at pH 7.5 and 25°C); 3.15 mM for D-galacturonic acid (with NADH as cosubstrate, at pH 7.5 and 25°C); 3.3 mM for L-galactonate (with NADPH as cosubstrate, at pH 7.5 and 25°C); 3.34 mM for D-glucuronic acid (with NADPH as cosubstrate, at pH 7.5 and 25°C); 4.7 mM for L-Gulonic acid (with NADP+ as cosubstrate, at pH 7.5 and 25°C); 6.3 mM for D-glucuronic acid (with NADH as cosubstrate, at pH 7.5 and 25°C); 7.1 mM for D-glucurono-3,6-lactone (with NADPH as cosubstrate, at pH 7.5 and 25°C); 8.1 mM for L-galactono-1,4-lactone (with NADPH as cosubstrate, at pH 7.5 and 25°C); 9.5 mM for L-gulono-1,4-lactone (with NADPH as cosubstrate, at pH 7.5 and 25°C)
kcat: 0.41 s-1 for L-galactono-1,4-lactone (with NADPH as cosubstrate, at pH 7.5 and 25°C); 0.41 s-1 for L-gulono-1,4-lactone (with NADPH as cosubstrate, at pH 7.5 and 25°C); 0.75 s-1 for L-galactonate (with NADP+ as cosubstrate, at pH 7.5 and 25°C); 0.97 s-1 for L-Gulonic acid (with NADP+ as cosubstrate, at pH 7.5 and 25°C); 2.3 s-1 for D-glucurono-3,6-lactone (with NADPH as cosubstrate, at pH 7.5 and 25°C); 7.4 s-1 for NADH (at pH 7.5 and 25°C); 7.6 s-1 for D-glucuronic acid (with NADH as cosubstrate, at pH 7.5 and 25°C); 9.6 s-1 for NADPH (with D-glucuronic acid as cosubstrate, at pH 7.5 and 25°C); 13 s-1 for D-glucuronic acid (with NADPH as cosubstrate, at pH 7.5 and 25°C); 13.6 s-1 for D-galacturonic acid (with NADPH as cosubstrate, at pH 7.5 and 25°C); 18.5 s-1 for D-galacturonic acid (with NADH as cosubstrate, at pH 7.5 and 25°C)
kcat/KM: 0.04 mM-1 s-1 for L-gulono-1,4-lactone (with NADPH as cosubstrate, at pH 7.5 and 25°C); 0.05 mM-1 s-1 for L-galactono-1,4-lactone (with NADPH as cosubstrate, at pH 7.5 and 25°C); 0.2 mM-1 s-1 for L-Gulonic acid (with NADP+ as cosubstrate, at pH 7.5 and 25°C); 0.23 mM-1 s-1 for L-galactonate (with NADPH as cosubstrate, at pH 7.5 and 25°C); 0.32 mM-1 s-1 for D-glucurono-3,6-lactone (with NADPH as cosubstrate, at pH 7.5 and 25°C); 1.2 mM-1 s-1 for D-glucuronic acid (with NADH as cosubstrate, at pH 7.5 and 25°C); 3.89 mM-1 s-1 for D-glucuronic acid (with NADPH as cosubstrate, at pH 7.5 and 25°C); 5.87 mM-1 s-1 for D-galacturonic acid (with NADH as cosubstrate, at pH 7.5 and 25°C); 14.3 mM-1 s-1 for D-galacturonic acid (with NADPH as cosubstrate, at pH 7.5 and 25°C); 19 mM-1 s-1 for NADH (at pH 7.5 and 25°C); 1655 mM-1 s-1 for NADPH (with D-glucuronic acid as cosubstrate, at pH 7.5 and 25°C)
pH optimum: 7.5
pH range: 6-9 (more than 50% activity between pH 6.0 and 9.0)
Thermal stability: 37-40 °C (the enzyme has low thermal stability, with at KT0.5 of 37°C, and complete unfolding after 1 h incubation at 40°C)
Cloning: expressed in Escherichia coli Rosetta 2 (DE3) cells
Purification: Ni-NTA column chromatography and Superdex 200 gel filtration
Names used: D-GalUA oxidoreductase; galacturonate oxidoreductase; Gor

Paasikallio, T.; Huuskonen, A.; Wiebe, M.G. Scaling up and scaling down the production of galactaric acid from pectin using Trichoderma reesei (2017), Microb. Cell Fact., 16, 119 .
Organisms: Trichoderma reesei, Trichoderma reesei VTT D-161646
Natural substrates and products: D-galacturonate + NAD+ + H2O -> D-galactaric acid + NADH + H+ [Trichoderma reesei, Trichoderma reesei VTT D-161646]
Cofactors: NAD+ [Trichoderma reesei]
Names used: Udh [Trichoderma reesei]

Vidgren, V.; Halinen, S.; Tamminen, A.; Olenius, S.; Wiebe, M.G. Engineering marine fungi for conversion of D-galacturonic acid to mucic acid (2020), Microb. Cell Fact., 19, 156 .
Organisms: Coniochaeta sp. MF729, Trichoderma sp. LF328
Substrates and products: D-galacturonic acid + D-xylose -> mucic acid + ? [Trichoderma sp. LF328, Coniochaeta sp. MF729]; D-galacturonic acid + lactose -> mucic acid + ? [Trichoderma sp. LF328, Coniochaeta sp. MF729]
Cofactors: NAD+ [Trichoderma sp. LF328, Coniochaeta sp. MF729]
pH optimum: 5 [Trichoderma sp. LF328, Coniochaeta sp. MF729]
Temperature optimum: 55 °C [Trichoderma sp. LF328, Coniochaeta sp. MF729]
Names used: D-galacturonate (uronate) dehydrogenase [Trichoderma sp. LF328, Coniochaeta sp. MF729]; poly-d-galacturonase [Trichoderma sp. LF328, Coniochaeta sp. MF729]; Udh [Trichoderma sp. LF328, Coniochaeta sp. MF729]

Wagschal, K.; Chan, V.; Pereira, J.; Zwart, P.; Sankaran, B. Chromohalobacter salixigens uronate dehydrogenase Directed evolution for improved thermal stability and mutant CsUDH-inc X-ray crystal structure (2022), Process Biochem., 114, 185-192.
Organisms: Chromohalobacter salexigens
Protein: Csal_2474 (Q1QUN7)
Natural substrates and products: beta-D-galacturonate + NAD+ -> D-galactaro-1,5-lactone + NADH + H+; beta-D-glucuronate + NAD+ -> D-glucaro-1,5-lactone + NADH + H+
Cofactors: NAD+
KM: 0.13 mM for beta-D-galacturonate (mutant enzyme N99K/L100H/K102V/P103K/I105V, at pH 8.0 and 25°C); 0.14 mM for beta-D-galacturonate (mutant enzyme L158A/N159C/I160V, at pH 8.0 and 25°C); 0.15 mM for beta-D-galacturonate (mutant enzyme T113V, at pH 8.0 and 25°C); 0.16 mM for beta-D-galacturonate (mutant enzyme N99K/L100H/K102V/P103K/I105V/Y116F/T113V/A172V/M175I/D236N, at pH 8.0 and 25°C); 0.18 mM for beta-D-galacturonate (wild type enzyme, at pH 8.0 and 25°C); 0.18 mM for beta-D-galacturonate (mutant enzyme A172V, at pH 8.0 and 25°C); 0.18 mM for beta-D-galacturonate (mutant enzyme D246N, at pH 8.0 and 25°C); 0.18 mM for beta-D-galacturonate (mutant enzyme M175I, at pH 8.0 and 25°C); 0.18 mM for beta-D-galacturonate (mutant enzyme T113V/A172V/M175I, at pH 8.0 and 25°C); 0.18 mM for beta-D-galacturonate (mutant enzyme T113V/A172V/M175I/D236N, at pH 8.0 and 25°C); 0.19 mM for beta-D-galacturonate (mutant enzyme Q55R, at pH 8.0 and 25°C); 0.19 mM for beta-D-galacturonate (mutant enzyme T113V/M175I/D246N, at pH 8.0 and 25°C); 0.2 mM for beta-D-galacturonate (mutant enzyme I88L, at pH 8.0 and 25°C); 0.21 mM for beta-D-galacturonate (mutant enzyme Q55R/I88L/N99K/L100H/K102V/P103K/I105V/T113V/I114T/Y116F/L158A/N159C/I160V/A172V/M175I/D246N, at pH 8.0 and 25°C); 0.22 mM for beta-D-galacturonate (mutant enzyme T113V/A172V/D246N, at pH 8.0 and 25°C); 0.22 mM for beta-D-galacturonate (mutant enzyme Y116F, at pH 8.0 and 25°C); 0.41 mM for beta-D-galacturonate (mutant enzyme I114T, at pH 8.0 and 25°C); 0.43 mM for beta-D-glucuronate (mutant enzyme N99K/L100H/K102V/P103K/I105V/Y116F/T113V/A172V/M175I/D236N, at pH 8.0 and 25°C); 0.65 mM for beta-D-glucuronate (mutant enzyme Q55R/I88L/N99K/L100H/K102V/P103K/I105V/T113V/I114T/Y116F/L158A/N159C/I160V/A172V/M175I/D246N, at pH 8.0 and 25°C); 0.9 mM for beta-D-glucuronate (mutant enzyme N99K/L100H/K102V/P103K/I105V, at pH 8.0 and 25°C); 0.95 mM for beta-D-glucuronate (mutant enzyme T113V/A172V/M175I/D236N, at pH 8.0 and 25°C); 1.03 mM for beta-D-glucuronate (mutant enzyme M175I, at pH 8.0 and 25°C); 1.1 mM for beta-D-glucuronate (mutant enzyme T113V/A172V/M175I, at pH 8.0 and 25°C); 1.1 mM for beta-D-glucuronate (mutant enzyme T113V/M175I/D246N, at pH 8.0 and 25°C); 1.2 mM for beta-D-glucuronate (mutant enzyme L158A/N159C/I160V, at pH 8.0 and 25°C); 1.3 mM for beta-D-glucuronate (mutant enzyme D246N, at pH 8.0 and 25°C); 1.5 mM for beta-D-glucuronate (mutant enzyme I88L, at pH 8.0 and 25°C); 1.5 mM for beta-D-glucuronate (mutant enzyme T113V/A172V/D246N, at pH 8.0 and 25°C); 1.6 mM for beta-D-glucuronate (wild type enzyme, at pH 8.0 and 25°C); 1.7 mM for beta-D-glucuronate (mutant enzyme A172V, at pH 8.0 and 25°C); 1.7 mM for beta-D-glucuronate (mutant enzyme Q55R, at pH 8.0 and 25°C); 1.7 mM for beta-D-glucuronate (mutant enzyme T113V, at pH 8.0 and 25°C); 2 mM for beta-D-glucuronate (mutant enzyme Y116F, at pH 8.0 and 25°C); 3.2 mM for beta-D-glucuronate (mutant enzyme I114T, at pH 8.0 and 25°C)
kcat: 2-8 s-1 for beta-D-galacturonate (mutant enzyme Q55R, at pH 8.0 and 25°C); 17 s-1 for beta-D-galacturonate (mutant enzyme I114T, at pH 8.0 and 25°C); 17 s-1 for beta-D-galacturonate (mutant enzyme N99K/L100H/K102V/P103K/I105V, at pH 8.0 and 25°C); 17 s-1 for beta-D-galacturonate (mutant enzyme Q55R/I88L/N99K/L100H/K102V/P103K/I105V/T113V/I114T/Y116F/L158A/N159C/I160V/A172V/M175I/D246N, at pH 8.0 and 25°C); 19 s-1 for beta-D-galacturonate (mutant enzyme T113V/A172V/M175I, at pH 8.0 and 25°C); 20 s-1 for beta-D-galacturonate (mutant enzyme M175I, at pH 8.0 and 25°C); 20 s-1 for beta-D-galacturonate (mutant enzyme N99K/L100H/K102V/P103K/I105V/Y116F/T113V/A172V/M175I/D236N, at pH 8.0 and 25°C); 20 s-1 for beta-D-galacturonate (mutant enzyme T113V, at pH 8.0 and 25°C); 22 s-1 for beta-D-galacturonate (mutant enzyme D246N, at pH 8.0 and 25°C); 22 s-1 for beta-D-galacturonate (mutant enzyme I88L, at pH 8.0 and 25°C); 22 s-1 for beta-D-galacturonate (mutant enzyme T113V/A172V/M175I/D236N, at pH 8.0 and 25°C); 25 s-1 for beta-D-galacturonate (mutant enzyme Y116F, at pH 8.0 and 25°C); 27 s-1 for beta-D-galacturonate (mutant enzyme A172V, at pH 8.0 and 25°C); 27 s-1 for beta-D-galacturonate (mutant enzyme L158A/N159C/I160V, at pH 8.0 and 25°C); 29 s-1 for beta-D-galacturonate (mutant enzyme T113V/M175I/D246N, at pH 8.0 and 25°C); 30 s-1 for beta-D-galacturonate (mutant enzyme T113V/A172V/D246N, at pH 8.0 and 25°C); 30.8 s-1 for beta-D-galacturonate (wild type enzyme, at pH 8.0 and 25°C); 50 s-1 for beta-D-glucuronate (mutant enzyme Q55R/I88L/N99K/L100H/K102V/P103K/I105V/T113V/I114T/Y116F/L158A/N159C/I160V/A172V/M175I/D246N, at pH 8.0 and 25°C); 59 s-1 for beta-D-glucuronate (mutant enzyme N99K/L100H/K102V/P103K/I105V/Y116F/T113V/A172V/M175I/D236N, at pH 8.0 and 25°C); 119 s-1 for beta-D-glucuronate (mutant enzyme T113V/A172V/M175I, at pH 8.0 and 25°C); 130 s-1 for beta-D-glucuronate (mutant enzyme T113V/A172V/M175I/D236N, at pH 8.0 and 25°C); 142 s-1 for beta-D-glucuronate (mutant enzyme N99K/L100H/K102V/P103K/I105V, at pH 8.0 and 25°C); 153 s-1 for beta-D-glucuronate (mutant enzyme M175I, at pH 8.0 and 25°C); 155 s-1 for beta-D-glucuronate (mutant enzyme I114T, at pH 8.0 and 25°C); 179 s-1 for beta-D-glucuronate (mutant enzyme T113V/M175I/D246N, at pH 8.0 and 25°C); 192 s-1 for beta-D-glucuronate (mutant enzyme D246N, at pH 8.0 and 25°C); 192 s-1 for beta-D-glucuronate (mutant enzyme I88L, at pH 8.0 and 25°C); 192 s-1 for beta-D-glucuronate (mutant enzyme T113V, at pH 8.0 and 25°C); 200 s-1 for beta-D-glucuronate (mutant enzyme Y116F, at pH 8.0 and 25°C); 214 s-1 for beta-D-glucuronate (mutant enzyme T113V/A172V/D246N, at pH 8.0 and 25°C); 219 s-1 for beta-D-glucuronate (mutant enzyme L158A/N159C/I160V, at pH 8.0 and 25°C); 225 s-1 for beta-D-glucuronate (mutant enzyme A172V, at pH 8.0 and 25°C); 263 s-1 for beta-D-glucuronate (wild type enzyme, at pH 8.0 and 25°C); 270 s-1 for beta-D-glucuronate (mutant enzyme Q55R, at pH 8.0 and 25°C)
kcat/KM: 41 mM-1 s-1 for beta-D-galacturonate (mutant enzyme I114T, at pH 8.0 and 25°C); 48 mM-1 s-1 for beta-D-glucuronate (mutant enzyme I114T, at pH 8.0 and 25°C); 77 mM-1 s-1 for beta-D-glucuronate (mutant enzyme Q55R/I88L/N99K/L100H/K102V/P103K/I105V/T113V/I114T/Y116F/L158A/N159C/I160V/A172V/M175I/D246N, at pH 8.0 and 25°C); 78 mM-1 s-1 for beta-D-galacturonate (mutant enzyme Q55R/I88L/N99K/L100H/K102V/P103K/I105V/T113V/I114T/Y116F/L158A/N159C/I160V/A172V/M175I/D246N, at pH 8.0 and 25°C); 101 mM-1 s-1 for beta-D-glucuronate (mutant enzyme Y116F, at pH 8.0 and 25°C); 104 mM-1 s-1 for beta-D-galacturonate (mutant enzyme T113V/A172V/M175I, at pH 8.0 and 25°C); 111 mM-1 s-1 for beta-D-glucuronate (mutant enzyme T113V/A172V/M175I, at pH 8.0 and 25°C); 111 mM-1 s-1 for beta-D-galacturonate (mutant enzyme Y116F, at pH 8.0 and 25°C); 112 mM-1 s-1 for beta-D-galacturonate (mutant enzyme I88L, at pH 8.0 and 25°C); 115 mM-1 s-1 for beta-D-glucuronate (mutant enzyme T113V, at pH 8.0 and 25°C); 116 mM-1 s-1 for beta-D-galacturonate (mutant enzyme M175I, at pH 8.0 and 25°C); 125 mM-1 s-1 for beta-D-glucuronate (mutant enzyme I88L, at pH 8.0 and 25°C); 125 mM-1 s-1 for beta-D-galacturonate (mutant enzyme N99K/L100H/K102V/P103K/I105V, at pH 8.0 and 25°C); 125 mM-1 s-1 for beta-D-galacturonate (mutant enzyme T113V/A172V/M175I/D236N, at pH 8.0 and 25°C); 126 mM-1 s-1 for beta-D-galacturonate (mutant enzyme D246N, at pH 8.0 and 25°C); 126 mM-1 s-1 for beta-D-galacturonate (mutant enzyme N99K/L100H/K102V/P103K/I105V/Y116F/T113V/A172V/M175I/D236N, at pH 8.0 and 25°C); 132 mM-1 s-1 for beta-D-galacturonate (mutant enzyme T113V, at pH 8.0 and 25°C); 136 mM-1 s-1 for beta-D-glucuronate (mutant enzyme A172V, at pH 8.0 and 25°C); 136 mM-1 s-1 for beta-D-glucuronate (mutant enzyme N99K/L100H/K102V/P103K/I105V/Y116F/T113V/A172V/M175I/D236N, at pH 8.0 and 25°C); 138 mM-1 s-1 for beta-D-galacturonate (mutant enzyme T113V/A172V/D246N, at pH 8.0 and 25°C); 138 mM-1 s-1 for beta-D-glucuronate (mutant enzyme T113V/A172V/M175I/D236N, at pH 8.0 and 25°C); 139 mM-1 s-1 for beta-D-glucuronate (mutant enzyme T113V/A172V/D246N, at pH 8.0 and 25°C); 146 mM-1 s-1 for beta-D-glucuronate (mutant enzyme D246N, at pH 8.0 and 25°C); 149 mM-1 s-1 for beta-D-glucuronate (mutant enzyme M175I, at pH 8.0 and 25°C); 151 mM-1 s-1 for beta-D-galacturonate (mutant enzyme A172V, at pH 8.0 and 25°C); 152 mM-1 s-1 for beta-D-galacturonate (mutant enzyme Q55R, at pH 8.0 and 25°C); 155 mM-1 s-1 for beta-D-galacturonate (mutant enzyme T113V/M175I/D246N, at pH 8.0 and 25°C); 161 mM-1 s-1 for beta-D-glucuronate (wild type enzyme, at pH 8.0 and 25°C); 161 mM-1 s-1 for beta-D-glucuronate (mutant enzyme Q55R, at pH 8.0 and 25°C); 162 mM-1 s-1 for beta-D-glucuronate (mutant enzyme N99K/L100H/K102V/P103K/I105V, at pH 8.0 and 25°C); 164 mM-1 s-1 for beta-D-glucuronate (mutant enzyme T113V/M175I/D246N, at pH 8.0 and 25°C); 172 mM-1 s-1 for beta-D-galacturonate (wild type enzyme, at pH 8.0 and 25°C); 186 mM-1 s-1 for beta-D-glucuronate (mutant enzyme L158A/N159C/I160V, at pH 8.0 and 25°C); 187 mM-1 s-1 for beta-D-galacturonate (mutant enzyme L158A/N159C/I160V, at pH 8.0 and 25°C)
Variants: A172V (the mutant shows reduced catalytic efficiency with beta-D-glucuronate and beta-D-galacturonate compared to the wild type enzyme); D246N (the mutant shows reduced catalytic efficiency with beta-D-glucuronate and beta-D-galacturonate compared to the wild type enzyme); I114T (the mutant shows reduced catalytic efficiency with beta-D-glucuronate and beta-D-galacturonate compared to the wild type enzyme); I88L (the mutant shows reduced catalytic efficiency with beta-D-glucuronate and beta-D-galacturonate compared to the wild type enzyme); L158A/N159C/I160V (the mutant shows increased catalytic efficiency with beta-D-glucuronate and beta-D-galacturonate compared to the wild type enzyme); M175I (the mutant shows reduced catalytic efficiency with beta-D-glucuronate and beta-D-galacturonate compared to the wild type enzyme); N99K/L100H/K102V/P103K/I105V (the mutant shows wild type activity with beta-D-glucuronate and reduced catalytic efficiency with beta-D-galacturonate compared to the wild type enzyme); N99K/L100H/K102V/P103K/I105V/Y116F/T113V/A172V/M175I/D236N (the mutant shows reduced catalytic efficiency with beta-D-glucuronate and beta-D-galacturonate compared to the wild type enzyme); Q55R (the mutant shows wild type activity with beta-D-glucuronate and reduced catalytic efficiency with beta-D-galacturonate compared to the wild type enzyme); Q55R/I88L/N99K/L100H/K102V/P103K/I105V/T113V/I114T/Y116F/L158A/N159C/I160V/A172V/M175I/D246N (the mutant shows reduced catalytic efficiency with beta-D-glucuronate and beta-D-galacturonate compared to the wild type enzyme); T113V (the mutant shows reduced catalytic efficiency with beta-D-glucuronate and beta-D-galacturonate compared to the wild type enzyme); T113V/A172V/D246N (the mutant shows reduced catalytic efficiency with beta-D-glucuronate and beta-D-galacturonate compared to the wild type enzyme); T113V/A172V/M175I (the mutant shows reduced catalytic efficiency with beta-D-glucuronate and beta-D-galacturonate compared to the wild type enzyme); T113V/A172V/M175I/D236N (the mutant shows reduced catalytic efficiency with beta-D-glucuronate and beta-D-galacturonate compared to the wild type enzyme); T113V/M175I/D246N (the mutant shows increased catalytic efficiency with beta-D-glucuronate and decreased catalytic efficiency with beta-D-galacturonate compared to the wild type enzyme); Y116F (the mutant shows reduced catalytic efficiency with beta-D-glucuronate and beta-D-galacturonate compared to the wild type enzyme)
Crystal structure: sitting drop vapor diffusion method, using 0.1 M MES pH6.5 and 30% (w/v) 2-methyl-2-4-pentanediol
Cloning: expressed in Escherichia coli BL21(DE3) cells
Purification: Ni-NTA column chromatography and Superdex 200 gel filtration
Names used: Udh